Pathway figure: Synergism between TMEM16A and EGFR in mediating the proliferation of tumors
Paper: TMEM16 proteins: Ca2+-activated chloride channels and phospholipid scramblases as potential drug targets (Review). Zeqi Huang, et al. Int J Mol Med. 2024 Oct;54(4). PMC11315658, F5
Possible Homo sapiens genes, matched automatically to the figure's text: CCND1, STAT3, GRB2, EGFR

Caption: Synergism between TMEM16A and EGFR in mediating the proliferation of tumors. There is a reciprocal exchange of Ca2+ between TMEM16A and EGFR. The two signaling pathways that mainly affect the proliferation of tumor cells are indicated by blue and green lines in the figure. The blue line indicates that upon activation, TMEM16A further activates the CAMK and AKT signaling pathways in succession, to act on CCND1 and cause proliferation of the tumor. The green line indicates the MAPKK signaling pathway, in which phosphorylated MEK activates CCND1 and the ERK and AP-1/STAT-3/NF-κB signaling pathways, both of which finally act on the nuclear genes to cause tumor cell proliferation. EGFR, epidermal growth factor receptor; CCND1, cyclin D1; Grb2, growth factor receptor-bound protein 2; SOS, son of sevenless; CAMK, Ca2+/calmodulin-dependent protein kinase. Created with BioRender.com
